Relations of Homo sapiens 17alpha-hydroxypregnenolone 3-sulfate in Recon X, through Pathway Commons
The pairs below are inferred automatically from reactions and complexes. Any citations are for those, not for the pair itself.

17alpha-hydroxypregnenolone 3-sulfate is produced from 17alpha-hydroxypregnenolone [PMID 1606923, 10049998]; sulfate [PMID 1606923, 10049998].
17alpha-hydroxypregnenolone 3-sulfate is used to produce 17alpha-hydroxypregnenolone [PMID 1606923, 10049998]; sulfate [PMID 1606923, 10049998].